mlpha (ZFIN:ZDB-GENE-050208-724)
GO-CAM causal activity model. Organism: Danio rerio.

Annotated activities:
- mlpha acts causally upstream of or within pigment granule dispersal [mutant phenotype: PMID 17919909]